Relations of Homo sapiens PTPN4 in Comparative Toxicogenomics Database, through Pathway Commons
Gene-to-gene relations here were derived automatically, often by joining two papers through a shared chemical. They need not mean that one gene acts on the other.

PTPN4 changes the state of PTK2 [PMID 35085590].
PTPN4 has its expression controlled by MIR34A [PMID 35085590]; PPARA [PMID 19710929].
PTPN4 is affected by (-)-epigallocatechin 3-gallate [PMID 22079256]; CGP 52608 [PMID 28238834]; aflatoxin B1 [PMID 27153756]; aristolochic acid A [PMID 33212167]; benzo[a]pyrene [PMID 21632981]; cadmium atom [PMID 35301059]; crocin-1 [PMID 35085590]; dicrotophos [PMID 28302478]; doxorubicin [PMID 29803840]; maneb [PMID 23611293]; methylmercury chloride [PMID 28001369]; oxybenzone [PMID 36581016]; paracetamol [PMID 26690555, 33387578]; pirinixic acid [PMID 19710929]; potassium chromate [PMID 22079256]; raloxifene hydrochloride [PMID 14699072]; silicon dioxide [PMID 25351596]; tamoxifen [PMID 14699072]; testosterone enanthate [PMID 17440010]; thimerosal [PMID 27188386]; valproic acid [PMID 23179753, 28001369, 29427782]; vorinostat [PMID 27188386].
PTPN4 is in a complex with RORA.